Pathway figure: Role of adaptors in T-cell signalling
Paper: Positive and negative adaptors in T-cell signalling. Beverley Wilkinson, et al. Immunology. 2004 Apr;111(4):368-374. PMC1782438, Figure 2
Automatic matches of the figure's words to Homo sapiens gene names (unchecked): CD4, LAT, GRB2, FYN, ITK, LCK, VASP, CDC42

Caption: Role of adaptors in T-cell signalling. Ligation of the T-cell receptor (TCR) leads to the activation of Scr family protein tyrosine kinases (PTKs), such as Lck, which phosphorylate key tyrosine residues within immunoreceptor-based tyrosine activation motifs (ITAMs) on CD3 and TCRζ chains. This results in the phosphorylation and activation of the syk family PTK zeta associated protein-70 (ZAP-70), which subsequently phosphorylates the linker for activation of T cell (LAT) and SH2-domain-containing leukocyte protein of 76 kDa (SLP-76), allowing them to interact with SH2-containing proteins. SLP-76 and its associated molecules are recruited to LAT in the plasma membrane via an interaction with the Grb2-related adaptor downstream of Shc (GADS). This leads to the SLP-76-dependent activation of phospholipase Cγ (PLCγ1), which results in intracellular Ca2+ mobilization and protein kinase C (PKC) activation. Phosphorylation of SLP-76 allows SH2-mediated binding to the adaptors Vav and Nck, leading to cytoskeletal reorganization. SLP-76 also binds to adhesion and degranulation promoting adaptor protein (ADAP) [previously termed Fyn T-binding protein (FYB)/SLP-76-associated protein (SLAP)] in a pathway that involves Fyn-T and binding to Src kinase-associated phosphoprotein of 55 kDa (SKAP-55) and SKAP-55R.
